Target: RPLP2
Organism: Homo sapiens
Identifier: P05387
Protein name: Large ribosomal subunit protein P2

Regulation collected from pathway and interaction resources:
- GRK2 (G protein-coupled receptor kinase 2) activates RPLP2 [HINT, HPRD, HPRD-phos, PhosphoPoint, PhosphoSite, SIGNOR, iPTMnet, phosphoELM; PMID 12379128, 14729942, 14997482, 16565220, 18212344, 18452278, 18669648, 18691976, 19691289, 20068231, 20166139, 20230923, 16094384, 17081983]
- MAP3K1 (Mitogen-activated protein kinase kinase kinase 1) acts on RPLP2 [PhosphoPoint, SPIKE; PMID 14743216, 17145710]
- MAP3K14 (Mitogen-activated protein kinase kinase kinase 14) acts on RPLP2 [PhosphoPoint, SPIKE; PMID 14743216, 17145710]
- Signalling regulators without a cited paper, each acts on RPLP2: A0A0S2Z3I6 [iPTMnet]
- Signalling regulators without a cited paper, each activates RPLP2: EIF5B, EIF6 [Wang]
- Phosphorylation at Ser102 by GRK2 [HPRD, KEA, PhosphoSite, SIGNOR, phosphoELM; PMID 12379128, 14997482, 16565220, 18212344, 18452278, 18669648, 18691976, 19691289, 20068231, 20166139, 20230923, 16094384, 17081983]
- Phosphorylation at Ser105 by GRK2 [HPRD, KEA, PhosphoSite, SIGNOR, phosphoELM; PMID 12379128, 14729942, 16565220, 18212344, 18452278, 18669648, 18691976, 19691289, 20068231, 20166139, 20230923, 16094384, 17081983]
- Binding partners, no direction known: RPL11 [HINT, Wang; PMID 33961781, 35271311]; RPL4 [HINT, Wang; PMID 33961781, 35271311]; RPLP0 [HINT, Wang; PMID 23636399, 33961781]; RPLP1 [HINT, HPRD, Lit-BM-17, Wang; PMID 10856704, 22135285, 23636399, 23892290]; RPLP2 [HINT, HPRD; PMID 10856704, 20385603]

Intercellular roles and location: ecm, intracellular